Equation: 2',3,4,4',6'-pentahydroxychalcone + UDP-alpha-D-glucose = 2',3,4,4',6'-pentahydroxychalcone 4'-O-beta-D-glucoside + UDP + H(+)
Participants:
- 2',3,4,4',6'-pentahydroxychalcone [2',3,4,4',6'-pentahydroxychalcone(1−)]: CHEBI:77621; formula C15H11O6, charge -1; SMILES O=C(C=Cc1ccc(O)c(O)c1)c1c([O-])cc(O)cc1O
- UDP-alpha-D-glucose [UDP-α-D-glucose(2−)]: CHEBI:58885; formula C15H22N2O17P2, charge -2; SMILES O=c1ccn([C@@H]2O[C@H](COP(=O)([O-])OP(=O)([O-])O[C@H]3O[C@H](CO)[C@@H](O)[C@H](O)[C@H]3O)[C@@H](O)[C@H]2O)c(=O)[nH]1
- 2',3,4,4',6'-pentahydroxychalcone 4'-O-beta-D-glucoside [2',3,4,4',6'-pentahydroxychalcone 4'-O-β-D-glucoside(1−)]: CHEBI:77622; formula C21H21O11, charge -1; SMILES O=C(/C=C/c1ccc(O)c(O)c1)c1c([O-])cc(O[C@@H]2O[C@H](CO)[C@@H](O)[C@H](O)[C@H]2O)cc1O
- UDP [UDP(3−)]: CHEBI:58223; formula C9H11N2O12P2, charge -3; SMILES O=c1ccn([C@@H]2O[C@H](COP(=O)([O-])OP(=O)([O-])[O-])[C@@H](O)[C@H]2O)c(=O)[nH]1
- H(+) [hydron]: CHEBI:15378; formula H, charge 1; SMILES [H+]
Reaction SMILES (left to right): [H]C(C(=O)C1=C([O-])C=C(O)C=C1O)=C([H])C1=CC(O)=C(O)C=C1.O=C1C=CN([C@@H]2O[C@H](COP(=O)([O-])OP(=O)([O-])O[C@H]3O[C@H](CO)[C@@H](O)[C@H](O)[C@H]3O)[C@@H](O)[C@H]2O)C(=O)N1>>O=C(/C=C/C1=CC=C(O)C(O)=C1)C1=C(O)C=C(O[C@@H]2O[C@H](CO)[C@@H](O)[C@H](O)[C@H]2O)C=C1[O-].O=C1C=CN([C@@H]2O[C@H](COP(=O)([O-])OP(=O)([O-])[O-])[C@@H](O)[C@H]2O)C(=O)N1.[H+]
Status: approved, chemically balanced.
Specific form of: a 2-acylphloroglucinol + UDP-alpha-D-glucose = a 2-acylphloroglucinol 1-O-beta-D-glucoside + UDP (RHEA:56072)

Enzymes curated in Swiss-Prot (1 proteins, 1 organisms):
- Antirrhinum majus (Garden snapdragon): (Q33DV3; experimental; PMID:16832053)

Literature: PMID:16832053

Enzyme classification: EC 2.4.1.286, chalcone 4'-O-glucosyltransferase
Gene Ontology function: GO:0102890 chalcone 4'-O-glucosyltransferase activity
Cross-references: MetaCyc RXN-8455; KEGG R08007
Rhea entry RHEA:34295.
